# Transferred to 2.1.1.213 and 2.1.1.214 and 2.1.1.215 and 2.1.1.216
EC 2.1.1.32
Class: Transferases > Transferring one-carbon groups > Methyltransferases

Comment:
* Transferred entry: tRNA (guanine-N2-)-methyltransferase. Now covered by EC 2.1.1.213 [tRNA (guanine10-N2)-dimethyltransferase], EC 2.1.1.214 [tRNA (guanine10-N2)-monomethyltransferase], EC 2.1.1.215 [tRNA (guanine26-N2/guanine27-N2)-dimethyltransferase] and EC 2.1.1.216 [tRNA (guanine26-N2)-dimethyltransferase]

History:
* EC 2.1.1.32 created 1972, deleted 2011
